Relations of Homo sapiens WIPF1 in PhosphoSitePlus, through Pathway Commons

WIPF1 has its phosphorylation controlled by AKT2 [PMID 21712546, 21857030, 22547687, 23312004, 23628362, 23749302 and 5 more]; PRKCQ [PMID 12504004, 16460447, 17711847, 24962707].